washc5 (ZFIN:ZDB-GENE-040426-838)
Organism: Danio rerio
Type: Gene Ontology causal activity model

Annotated activities:
- washc5 acts causally upstream of or within neuron development [PMID 20833645]
- washc5 has no recorded molecular function [GO_REF:0000015]
- washc5 acts causally upstream of or within heart contraction [PMID 20833645]
- washc5 acts causally upstream of or within axonogenesis [PMID 17160902]